BLOC1S3
Organism: Homo sapiens
Identifier: Q6QNY0
Protein name: Biogenesis of lysosome-related organelles complex 1 subunit 3

Regulation collected from pathway and interaction resources:
1. Binding partners, no direction known: BLOC1S1 [HINT, HPRD, SPIKE; PMID 15102850, 22203680, 33961781, 17145710]; BLOC1S2 [HPRD, Lit-BM-17, SPIKE; PMID 15102850, 17145710]; BLOC1S5 [HINT, SPIKE; PMID 15102850, 33961781, 17145710]; BLOC1S6 [HINT, SPIKE; PMID 15102850, 22203680, 33961781, 17145710]; DTNBP1 [HINT, SPIKE; PMID 15102850, 22203680, 33961781, 17145710]

Intercellular roles and location: intracellular